ERCC8 (Homo sapiens): relations recorded in Comparative Toxicogenomics Database

ERCC8 is affected by Arsenic Trioxide [PMID 22521957]; Glyphosate [PMID 31295307, 35377194]; N-acetyl-L-cysteine [PMID 28302478]; Resveratrol [PMID 23557933]; aflatoxin B1 [PMID 27153756]; all-trans-retinoic acid [PMID 15498508, 33167477]; copper(II) sulfate [PMID 19549813]; cyclosporin A [PMID 27989131]; dicrotophos [PMID 28302478]; genistein [PMID 16705744]; methotrexate [PMID 24449571]; methyl methanesulfonate [PMID 23649840, 26011545]; methylmercury chloride [PMID 28001369]; silicon dioxide [PMID 25351596]; sodium arsenite [PMID 22714537]; tamibarotene [PMID 15498508]; valproic acid [PMID 23179753, 25979313, 27188386, 29154799].